RANGAP1: innate immunity interactions
Curated in InnateDB. Organism: Homo sapiens.

- RANGAP1 interacts with SUMO1 (physical association). anti tag coimmunoprecipitation, PMID 17036045; anti bait coimmunoprecipitation, B cell, B-cell lymphoma cell, PMID 18093978; affinity chromatography technology, PMID 18706886; affinity chromatography technology, PMID 20797634; affinity chromatography technology, PMID 18093978; affinity chromatography technology, PMID 9658103; affinity chromatography technology, PMID 17000644; affinity chromatography technology, PMID 22751501; affinity chromatography technology, PMID 15161980; affinity chromatography technology, PMID 15576338; affinity chromatography technology, PMID 22194619; affinity chromatography technology, PMID 17060450; affinity chromatography technology, PMID 17036045; affinity chromatography technology, PMID 22578841; anti bait coimmunoprecipitation, PMID 23395904; affinity chromatography technology, PMID 24654937; affinity chromatography technology, PMID 24819975; affinity chromatography technology, PMID 24637324
- RANGAP1 interacts with Stat3 (physical association). pull down, epithelial cell, embryonic kidney cell line, PMID 24013128
- RNF2 interacts with RANGAP1 (physical association). anti bait coimmunoprecipitation, epithelial cell, prostate gland, PMID 24457600; affinity chromatography technology, PMID 24457600
- WAS interacts with RANGAP1 (physical association). coimmunoprecipitation, epithelial cell, cervical carcinoma cell, PMID 24872192